L-arginine biosynthesis in Bartonella tribocorum (strain DSM 28219 / CCUG 45778 / CIP 105476 / IBS 506)

Class: Amino-acid biosynthesis

Sub-pathway: N(2)-acetyl-L-ornithine from L-glutamate
Step 2 of 4: Acetylglutamate kinase, gene argB (BT_0069), UniProt A9ILI4, EC 2.7.2.8
  N-acetyl-L-glutamate + ATP = N-acetyl-L-glutamyl 5-phosphate + ADP [RHEA:14629]
  Location: Cytoplasm
  Evidence for the pathway: by sequence model

Sub-pathway: carbamoyl phosphate from bicarbonate
Step 1 of 1: Carbamoyl phosphate synthase small chain, gene carA (BT_1630), UniProt A9IWF8, EC 6.3.5.5
  hydrogencarbonate + L-glutamine + 2 ATP + H2O = carbamoyl phosphate + L-glutamate + 2 ADP + phosphate + 2 H(+) [RHEA:18633]
  L-glutamine + H2O = L-glutamate + NH4(+) [RHEA:15889]
  Function: Small subunit of the glutamine-dependent carbamoyl phosphate synthetase (CPSase). CPSase catalyzes the formation of carbamoyl phosphate from the ammonia moiety of glutamine, carbonate, and phosphate donated by ATP, constituting the first step of 2 biosynthetic pathways, one leading to arginine and/or urea and the other to pyrimidine nucleotides. The small subunit (glutamine amidotransferase) binds and cleaves glutamine to supply the large subunit with the substrate ammonia.
  Evidence for the pathway: by sequence model

Sub-pathway: L-arginine from L-ornithine and carbamoyl phosphate
Step 2 of 3: Argininosuccinate synthase, gene argG (BT_0022), UniProt A9IL50, EC 6.3.4.5
  L-citrulline + L-aspartate + ATP = 2-(N(omega)-L-arginino)succinate + AMP + diphosphate + H(+) [RHEA:10932]
  Location: Cytoplasm
  Evidence for the pathway: by sequence model
Step 3 of 3: Argininosuccinate lyase, gene argH (BT_2593), UniProt A9IZG7, EC 4.3.2.1
  2-(N(omega)-L-arginino)succinate = fumarate + L-arginine [RHEA:24020]
  Location: Cytoplasm
  Evidence for the pathway: by sequence model
